Category: Pleckstrin homology domain containing
Organism: Homo sapiens
Source: HGNC, mainclass

Members (191):
1. ABR, ADAP1, ADAP2, AFAP1, AFAP1L1, AFAP1L2, AKAP13, AKT1, AKT2, AKT3, ANLN, APBB1IP, ARAP1, ARAP2, ARAP3, ARHGAP12, ARHGAP15, ARHGAP21, ARHGAP22, ARHGAP23, ARHGAP24, ARHGAP25, ARHGAP27, ARHGAP9, ARHGEF16, ARHGEF18, ARHGEF2, ARHGEF26, ARHGEF4, ARHGEF6, ARHGEF7, ARHGEF9, BCR, BMX, BTK, CADPS, CADPS2, CDC42BPG, CERT1, CNKSR1, CNKSR2, CYTH1, CYTH2, CYTH3, CYTH4, DAPP1, DEF6, DGKD, DGKH, DNM1
2. DNM2, DNM3, DOCK10, DOCK11, DOCK9, DOK4, DOK5, DOK6, EXOC8, FARP1, FARP2, FERMT1, FERMT2, FERMT3, FGD1, FGD2, FGD3, FGD4, FGD5, FGD6, GAB1, GAB2, GAB3, GAB4, GRB10, GRB14, GRB7, GRK2, GRK3, IPCEF1, IRS1, IRS2, ITK, ITSN1, KIF1A, KIF1B, MCF2L, MPRIP, MYO10, NET1, OSBP, OSBP2, OSBPL10, OSBPL11, OSBPL3, OSBPL5, OSBPL7, OSBPL8, OSBPL9, PHETA1
3. PHETA2, PHLDA2, PHLDB1, PHLDB2, PHLDB3, PHLPP1, PHLPP2, PLCG1, PLD1, PLEK, PLEK2, PLEKHA1, PLEKHA2, PLEKHA3, PLEKHA4, PLEKHA5, PLEKHA6, PLEKHA7, PLEKHA8, PLEKHB1, PLEKHB2, PLEKHD1, PLEKHF1, PLEKHF2, PLEKHG1, PLEKHG2, PLEKHG3, PLEKHG4, PLEKHG4B, PLEKHG5, PLEKHG6, PLEKHG7, PLEKHH1, PLEKHH2, PLEKHH3, PLEKHJ1, PLEKHM1, PLEKHM2, PLEKHM3, PLEKHN1, PLEKHO1, PLEKHO2, PLEKHS1, PREX1, PRKD1, PRKD2, PRKD3, PSD, PSD2, PSD3
4. PSD4, RALGPS1, RALGPS2, RAPH1, RASA1, RASA2, RASA3, RASA4B, RASAL1, RASAL2, RASGRF1, RASGRF2, ROCK1, ROCK2, RTKN, RTKN2, SBF1, SBF2, SH2B1, SH2B2, SH2B3, SH3BP2, SKAP1, SKAP2, SNTB1, SOS1, SOS2, SPATA13, SPTB, SPTBN1, SPTBN2, SPTBN4, SWAP70, TEC, TIAM1, TIAM2, TRIOBP, VAV1, VAV2, VAV3, VEPH1